# 2,1-fructan:2,1-fructan 1-fructosyltransferase
EC 2.4.1.100
Class: Transferases > Glycosyltransferases > Hexosyltransferases
Systematic name: (2->1)-beta-D-fructan:(2->1)-beta-D-fructan 1-beta-D-fructosyltransferase
Also called: 1,2-beta-D-fructan 1F-fructosyltransferase; fructan:fructan fructosyl transferase; FFT; 1,2-beta-fructan 1F-fructosyltransferase; 1,2-beta-D-fructan:1,2-beta-D-fructan 1F-beta-D-fructosyltransferase; fructan:fructan 1-fructosyl transferase; 2,1-beta-D-fructan:2,1-beta-D-fructan 1-beta-D-fructosyltransferase

Reaction:
[beta-D-fructosyl-(2->1)-]m + [beta-D-fructosyl-(2->1)-]n = [beta-D-fructosyl-(2->1)-]m-1 + [beta-D-fructosyl-(2->1)-]n+1

Reactions in KEGG:
G10497(m) + G10497(n) <=> G10497(m-1) + G10497(n+1) (R06183)
(2,1-beta-D-Fructosyl)n(m) + (2,1-beta-D-Fructosyl)n(n) <=> (2,1-beta-D-Fructosyl)n(m-1) + (2,1-beta-D-Fructosyl)n(n+1) (R04193)

Substrates:
[beta-D-fructosyl-(2->1)-]m; [beta-D-fructosyl-(2->1)-]n

Products:
[beta-D-fructosyl-(2->1)-]m-1; [beta-D-fructosyl-(2->1)-]n+1

History:
EC 2.4.1.100 created 1981, modified 2004

References:
Henry RJ and Darbyshire B. Sucrose:sucrose fructosyltransferase and fructan:fructan fructosyltransferase from Allium cepa. Phytochemistry 19:1017-1020 (1980)
Vergauwen R et al. Properties of fructan:fructan 1-fructosyltransferases from chicory and globe thistle, two Asteracean plants storing greatly different types of inulin. Plant Physiol 133:391-401 (2003) PMID:12970504
